Type: protein
Organism: Homo sapiens

Curated causal relations that act on it:
1. SEC61 complex (complex: SEC61G, SEC61B, SEC61A1, SEC61A2) up-regulates the activity of [this protein] by binding.
  Evidence (PMID 33925740): This is where allosteric effectors of the Sec61 complex (BiP together with Sec62/[this protein] complex or TRAP complex) (Figure 2 and Figure 5) and auxiliary membrane protein insertases (EMC and TMCO1 complex) join the game
2. CSNK2A1 (Casein kinase II subunit alpha) up-regulates the activity of [this protein] by phosphorylation at Ser576 (VSDKGSDsEEEETNR), Ser748 (DSEGFEDsFEEEEEE), Ser574 (EEVSDKGsDSEEEET).
  Evidence (PMID 23287549; Homo sapiens, Hep-G2 cell): [this protein] was identified as a novel substrate and binding partner of protein kinase CK2. We identified serine 574, serine 576 and serine 748 as CK2 phosphorylation sites. Phosphorylation of [this protein] by CK2 enhanced its binding to Sec62.
3. CSNK2B (Casein kinase II subunit beta) up-regulates the activity of [this protein] by phosphorylation at Ser574 (EEVSDKGsDSEEEET), Ser576 (VSDKGSDsEEEETNR), Ser748 (DSEGFEDsFEEEEEE).
  Evidence (PMID 23287549; Homo sapiens, Hep-G2 cell): [this protein] was identified as a novel substrate and binding partner of protein kinase CK2. We identified serine 574, serine 576 and serine 748 as CK2 phosphorylation sites. Phosphorylation of [this protein] by CK2 enhanced its binding to Sec62.

Regulated entity: SEC63
Identifier: Q9UGP8
Protein name: Translocation protein SEC63 homolog